Automatic matches of the figure's words to Homo sapiens gene names (unchecked): CCR5, CCL14, CCL3, CCR3, NBR1, IL26, CXCL9, HGF, RNASE2, IFNK, RARRES2, CHD2, HLA-A, TFAM, PLIN2
Automatic matches of the figure's words to Mus musculus gene names (unchecked): Cor, Ccr5, Ccl3, Ccr3, Nbr1, Cxcl9, Hgf, Ifnk, Cxcl2, Rarres2, Chd2, Tfam, Plin2

Caption: Network pathway analyses were performed using the Ingenuity Pathway Analysis Network tool. Node colors show the average gene expression levels of RMs vaccinated with Rev-Ind Nef¯SIV relative to the average before vaccination (red, relative increase in expression; green, relative decrease in expression). CCR5, CCL3 and other signaling molecules were upregulated and were directly and indirectly involved with other immune system pathways. The numbers underneath the nodes are 1) log2-fold change, and 2) FDR-adjusted P values.
Paper: Live Attenuated Rev-Independent Nef¯SIV Enhances Acquisition of Heterologous SIVsmE660 in Acutely Vaccinated Rhesus Macaques. Siddappa N. Byrareddy, et al. PLoS One. 2013;8(9):e75556. PMC3787041, F5
Pathway figure: Live Attenuated Rev-Independent Nef¯SIV Enhances Acquisition of Heterologous SIVsmE660 in Acutely Vaccinated Rhesus Macaques
